Organism: Homo sapiens
Source: CORUM
Cell line: COS-1 cells
Purification: anti bait coimmunoprecipitation
Reference: PMID 14988728

Subunits (3):
- EFNB1 (ephrin B1): Ephrin-B1
- TIAM1 (TIAM Rac1 associated GEF 1): Rho guanine nucleotide exchange factor TIAM1
- EPHA2 (EPH receptor A2): Ephrin type-A receptor 2

Complex: TIAM1-EFNB1-EPHA2 complex
Tiam1 is required for neurite outgrowth induced by both ephrin-B1-mediated reverse signaling and EphA2-mediated forward signaling.
Functions: neurogenesis; neuron projection development
